Protein STE5 (STE5, YDR103W, UniProt P32917)

Organism: Saccharomyces cerevisiae S288C
General function: regulation of transposition, RNA-mediated
Specific function: Component of the pheromone signal transduction pathway. It mediates pheromone signals acting between STE20 and STE11. It is absolutely required for pheromone-induced transcription of FUS1. May play a role in cell-cycle arrest in response to pheromone.

Gene Ontology
Function: plasma membrane; negative regulation of MAPK cascade; phosphatidylinositol-4,5-bisphosphate binding; positive regulation of protein phosphorylation; pheromone-dependent signal transduction involved in conjugation with cellular fusion; nucleus; cytoplasm; mating projection tip; invasive growth in response to glucose limitation; regulation of transposition, RNA-mediated; MAP-kinase scaffold activity